Organism: Xanthobacter versatilis

Sub-pathway: CMP-3-deoxy-D-manno-octulosonate from 3-deoxy-D-manno-octulosonate and CTP
Step 1 of 1: 3-deoxy-manno-octulosonate cytidylyltransferase, gene kdsB (Xaut_2630), UniProt A7IIM9, EC 2.7.7.38
  3-deoxy-alpha-D-manno-oct-2-ulosonate + CTP = CMP-3-deoxy-beta-D-manno-octulosonate + diphosphate [RHEA:23448]
  Location: Cytoplasm
  Evidence for the pathway: by sequence model

Pathway: CMP-3-deoxy-D-manno-octulosonate biosynthesis (nucleotide-sugar biosynthesis) in Xanthobacter versatilis.
